CGAS-STING pathway in diabetic complications
The cGAS-STING pathway: a therapeutic target in diabetes and its complications. Wenjie He, et al. Burns Trauma. 2024;12(NA). PMC10838060, F9

The role of cGAS-STING pathway in diabetic complications. (a) In DN, the high glucose environment generates large amounts of ROS, which disrupts mitochondrial function and leaks mtDNA to the extracellular compartment, which activates the cGAS-STING pathway and leads to the activation of the downstream NF-κB, JAK-STAT, and NLRP3 inflammatory pathways, resulting in kidney injury. (b) MAFLD belongs to a class of NAFLD caused by excessive FFA accumulation in T2D, MAFLD leads to the development of IR and progression to hepatitis and cirrhosis. In NAFLD, macrophages are able to activate cGAS-STING via EVs and later phosphorylate p62 and TBK1, producing lipotoxicity-induced ubiquitination and large protein inclusions, which are hallmarks of NAFLD, leading to hepatitis and cirrhosis development. (c) AGEs are increased in diabetic myocardium, which can lead to myocardial sclerosis. Oxidative stress is also increased in diabetic myocardium and FFA-associated mitochondrial uncoupling occurs, which all contribute to the development of DC. At the same time, leukocytes such as macrophages begin to activate. At the mechanistic level, db/db mice are fed via HFD, which leads to mtDNA leakage and activation of cGAS-STING as well as the pyroptosis pathway, leading to the development of DC. In contrast, Metrnl was able to inhibit cGAS-STING as well as pyroptosis via ULK1, thereby alleviating DC. (d) In diabetes skin tissues and adipocytes, the high glucose microenvironment will lead to the excessive production of ROS in keratinocytes, destroy mitochondrial function, and lead to the release of mitochondrial DNA into the cytoplasm, thus activating the cGAS-STING pathway, which leads to increased apoptosis, thus inhibiting DWH. Lipotoxicity in adipocytes can also lead to the release of mtDNA, thereby activating the cGAS-STING pathway and leading to obesity type inflammation. DsbA-L can prevent the occurrence of this pathway, thereby inhibiting the aging caused by obesity. STAT1/3 plays two opposite roles in this process. STAT3 can inhibit obesity induced aging, while STAT1 and IFN can promote inflammation caused by cGAS-STING in obesity. In macrophages, JMJD3 causes STING activation and increases M1 polarization, resulting in delayed DWH, which can be inhibited by insulin. PA can also lead to the release of mtDNA from vascular endothelial cells and the activation of cGAS-STING, which can inhibit the HIPPO-YAP classic pathway, thereby inhibiting angiogenesis and slowing down DWH. JMJD3 jumonji domain-containing protein-3, DN Diabetic nephropathy, ROS reactive oxygen species, mtDNA mitochondrial DNA, cGAS cyclic GMP-AMP synthase, cGAMP 2′3′cyclic GMP–AMP, STING stimulator of interferon genes, TBK1 TANK-binding kinase 1, IRF3 interferon regulatory factor 3, T2D type 2 diabetes, FFA free fatty acid, MAFLD metabolic dysfunction-associated fatty liver disease, IR insulin resistance, NAFLD non-alcoholic fatty liver disease, AGEs advanced glycation end products, DC diabetic cardiomyopathy, ULK1 UNC-52-like kinase 1, HFD high-fat diet, ERS endoplasmic reticulum stress, DsbA-L disulfide bond A oxidoreductase-like protein, WAT white adipose tissue, WH wound healing, PA palmitic acid, cGAS-STING cyclic GMP-AMP synthase-stimulator of interferon genes

Candidate Homo sapiens genes, from OCR of the figure and alias matching: NLRP3, TBK1, CGAS
